A compound

Properties
Formula: C17H18FN3O3S
Exact mass: 363.1053
Mol weight: 363.41

Name of this compound: Rufloxacin
KEGG compound C11240

Comment
Same as: D02474

Cross-references
CAS: 101363-10-4
PubChem: 13419
NIKKAJI: J365.971B
